ASPH (aspartate beta-hydroxylase)
Signalling relations curated in SPIKE. Organism: Homo sapiens.

Upstream: CREB1 activates (+) ASPH by transcription regulation. CREB1 TF target genes [Sherman 2010, PMID 20864035]